Tgfbr1: innate immunity interactions
Curated in InnateDB. Organism: Mus musculus.

- Ifngr1 interacts with Tgfbr1 (physical association). coimmunoprecipitation, macrophage, ascites, PMID 16866871
- Map3k7 interacts with Tgfbr1 (physical association). coimmunoprecipitation, mesangial cell, PMID 19556242
- Xiap interacts with Tgfbr1 (physical association). coimmunoprecipitation, epithelial cell, breast adenocarcinoma cell line, PMID 19531477; affinity chromatography technology, PMID 19531477